Pspn
Organism: Mus musculus
Protein name: Persephin

Receptors in cell-cell communication lists:
Gfra4 (GDNF family receptor alpha-4): listed by Baccin 2020, Cain 2020, CellTalkDB, ConnectomeDB2025, NicheNet v1, Skelly 2018, Yuzwa 2016; inferred from the human pair; GrowthFactor; secreted ligand; curators' verdict: not expressed; PMID 9740802, 11116144
Ret (Proto-oncogene tyrosine-protein kinase receptor Ret): listed by Baccin 2020, Cain 2020, CellTalkDB, ConnectomeDB2025, NicheNet v1, Skelly 2018, Yuzwa 2016; inferred from the human pair; GrowthFactor; secreted ligand; curators' verdict: not expressed; PMID 11116144, 9740802, 12953054, 15225646
Gfra1 (GDNF family receptor alpha-1): listed by Baccin 2020, Cain 2020, ConnectomeDB2025, LIANA mouse consensus, NicheNet v1, Skelly 2018; inferred from the human pair; predicted; GrowthFactor; secreted ligand; curators' verdict: not expressed; PMID 20350599
Sdc3 (Syndecan-3): listed by Cain 2020, LIANA mouse consensus, Skelly 2018
Gfra2 (GDNF family receptor alpha-2): listed by LIANA mouse consensus, NicheNet v1; predicted
Gfra3 (GDNF family receptor alpha-3): listed by LIANA mouse consensus, NicheNet v1; predicted
Gfra4+Ret: listed by CellChatDB v2, LIANA mouse consensus; GDNF signalling; secreted signaling; PMID 11544105
Ncam1 (Neural cell adhesion molecule 1): listed by NicheNet v1; predicted
Pik3cb (Phosphatidylinositol 4,5-bisphosphate 3-kinase catalytic subunit beta isoform): listed by NicheNet v1; predicted